# superpathway of fatty acid biosynthesis initiation (FASYN-INITIAL-PWY)

Organism: Pseudomonas aeruginosa PAO1
Source: PAMDB

## Proteins
3-oxoacyl-[acyl-carrier-protein] synthase 2 (fabF, PA2965)

## Metabolites
Hydrogen ion; coenzyme A; Carbon dioxide; acetyl-CoA